Delta interactome of the top 20 most connected differentially expressed genes (DEGs), defense response to virus genes, angiogenesis genes, adaptive and innate immune genes, and SARS-CoV-2 proteins
Differential Type-I Interferon Response in Buffy Coat Transcriptome of Individuals Infected with SARS-CoV-2 Gamma and Delta Variants. Guilherme C. da Fonseca, et al. Int J Mol Sci. 2023 Sep;24(17). PMC10487928, F5

Delta interactome of the top 20 most connected differentially expressed genes (DEGs), defense response to virus genes, angiogenesis genes, adaptive and innate immune genes, and SARS-CoV-2 proteins. Genes with a purple star are genes that are part of the SARS-CoV-2 disease pathway and are found in Delta and Gamma DEGs. Genes with a yellow star are genes that are part of the SARS-CoV-2 disease pathway and are found only in Delta DEGs

Candidate Homo sapiens genes, from OCR of the figure and alias matching: TRIM34, CDC45, LAMP3, TRIM6, RAB2B, EPHB2, PTGS2, TRIM22, ERAP2, OAS1, MX1, DHX58, FBXO6, LGALS3, IRF7, PML, TRIM14, RAD51, EPHB4, ISG15, OASL, CDK1, IFIT2, IFIT1, OAS3, HSPB1, H2AC4, PLK1, CTSL, H4C1, CIT, H2BC3, KIF20A, IFIT3, GBP1, DDX60, BST2, PARP10, C4BPA, PARP9, RIOK3, BNIP3L, F2RL1, PARP14, APOBEC3B, GBP3
